# SNARE complex (SNAP23, STX6)

Organism: Homo sapiens
Source: CORUM
Cell line: human neutrophils from fresh heparinized human peripheral blood
Purification: coimmunoprecipitation; confocal microscopy
Reference: PMID 11001914

SNARE (N-ethylmaleimide-sensitive factor attachment protein receptor) complexes are responsible for membrane fusion in the secretory pathway.

Subunits (2):
- SNAP23 (synaptosome associated protein 23): Synaptosomal-associated protein 23
- STX6 (syntaxin 6): Syntaxin-6

Functions: vesicle fusion; synaptic vesicle exocytosis; SNARE complex; neutrophil degranulation; synaptic vesicle transport; membrane fusion
